Reaction: Phosphatidylcholine(18:2(9Z,12Z)/18:3(6Z,9Z,12Z)) + 2 NADH + 2 Ferricytochrome b5 + O2 = Phosphatidylcholine(18:2(9Z,12Z)/18:4(6Z,9Z,12Z,15Z)) + 2 Ferrocytochrome b5 + 2 NAD(+) + 2 H2O
Not balanced or not checked.
Compounds:
- Phosphatidylcholine(18:2(9Z,12Z)/18:3(6Z,9Z,12Z)) (MNXM1093784; biggM:pc182n6183n6)
- NADH (MNXM10; chebi:57945), C21H27N7O14P2, charge -2, SMILES NC(=O)C1=CN([C@@H]2O[C@H](COP(=O)([O-])OP(=O)([O-])OC[C@H]3O[C@@H](N4C=NC5=C4N=CN=C5N)[C@H](O)[C@@H]3O)[C@@H](O)[C@H]2O)C=CC1
- Ferricytochrome b5 (MNXM726596; biggM:ficytb5)
- O2 (MNXM735438; chebi:15379), O2, charge 0, SMILES O=O
- Phosphatidylcholine(18:2(9Z,12Z)/18:4(6Z,9Z,12Z,15Z)) (MNXM1093785; biggM:pc182n6184n3)
- Ferrocytochrome b5 (MNXM726614; biggM:focytb5)
- NAD(+) (MNXM8; chebi:57540), C21H26N7O14P2, charge -1, SMILES NC(=O)C1=CC=C[N+]([C@@H]2O[C@H](COP(=O)([O-])OP(=O)([O-])OC[C@H]3O[C@@H](N4C=NC5=C4N=CN=C5N)[C@H](O)[C@@H]3O)[C@@H](O)[C@H]2O)=C1
- H2O (WATER; mnx:WATER), H2O, charge 0, SMILES [H]O[H]

The same reaction in each source database:
- BiGG: 2 H2O H2O + 2 Nicotinamide adenine dinucleotide + 2 Ferrocytochrome b5 + Phosphatidylcholine(18:2(9Z,12Z)/18:4(6Z,9Z,12Z,15Z)) = 2 Nicotinamide adenine dinucleotide - reduced + O2 O2 + 2 Ferricytochrome b5 + Phosphatidylcholine(18:2(9Z,12Z)/18:3(6Z,9Z,12Z))

Names: Omega-3 desaturase (18:2(9Z,12Z)/18:4(6Z,9Z,12Z,15Z))(PC sn-2)

Source identifiers: BiGG PCW3DS_LNA_STA_sn2_c
MetaNetX MNXR160452
